Pathway: isopentenyl diphosphate biosynthesis via DXP pathway
Organism: Bacillus anthracis (strain CDC 684 / NRRL 3495)

Class: Isoprenoid biosynthesis

Sub-pathway: isopentenyl diphosphate from 1-deoxy-D-xylulose 5-phosphate
Step 3 of 6: 4-diphosphocytidyl-2-C-methyl-D-erythritol kinase, gene ispE (BAMEG_0054), UniProt C3LJ17, EC 2.7.1.148
  4-CDP-2-C-methyl-D-erythritol + ATP = 4-CDP-2-C-methyl-D-erythritol 2-phosphate + ADP + H(+) [RHEA:18437]
  Evidence for the pathway: by sequence model
Step 4 of 6: 2-C-methyl-D-erythritol 2,4-cyclodiphosphate synthase, gene ispF (BAMEG_0102), UniProt C3LJ59, EC 4.6.1.12
  4-CDP-2-C-methyl-D-erythritol 2-phosphate = 2-C-methyl-D-erythritol 2,4-cyclic diphosphate + CMP [RHEA:23864]
  Cofactors: a divalent metal cation
  Evidence for the pathway: by sequence model
Step 5 of 6: 4-hydroxy-3-methylbut-2-en-1-yl diphosphate synthase (flavodoxin), gene ispG (BAMEG_4540), UniProt C3LKV7, EC 1.17.7.3
  (2E)-4-hydroxy-3-methylbut-2-enyl diphosphate + oxidized [flavodoxin] + H2O + 2 H(+) = 2-C-methyl-D-erythritol 2,4-cyclic diphosphate + reduced [flavodoxin] [RHEA:43604]
  Cofactors: [4Fe-4S] cluster
  Evidence for the pathway: by sequence model
Step 6 of 6: 4-hydroxy-3-methylbut-2-enyl diphosphate reductase, gene ispH (BAMEG_4550), UniProt C3LKW7, EC 1.17.7.4
  isopentenyl diphosphate + 2 oxidized [2Fe-2S]-[ferredoxin] + H2O = (2E)-4-hydroxy-3-methylbut-2-enyl diphosphate + 2 reduced [2Fe-2S]-[ferredoxin] + 2 H(+) [RHEA:24488]
  dimethylallyl diphosphate + 2 oxidized [2Fe-2S]-[ferredoxin] + H2O = (2E)-4-hydroxy-3-methylbut-2-enyl diphosphate + 2 reduced [2Fe-2S]-[ferredoxin] + 2 H(+) [RHEA:24825]
  Cofactors: [4Fe-4S] cluster
  Function: Catalyzes the conversion of 1-hydroxy-2-methyl-2-(E)-butenyl 4-diphosphate (HMBPP) into a mixture of isopentenyl diphosphate (IPP) and dimethylallyl diphosphate (DMAPP). Acts in the terminal step of the DOXP/MEP pathway for isoprenoid precursor biosynthesis.
  Evidence for the pathway: by sequence model
